Proline Metabolism in Cell Regulation and Cancer Biology: Recent Advances and Hypotheses
Proline Metabolism in Cell Regulation and Cancer Biology: Recent Advances and Hypotheses. James M. Phang. Antioxid Redox Signal. 2019 Feb 1;30(4):635-649. PMC6338564, F1

Proline metabolic pathway. 1, pyrroline-5-carboxylate reductase; 2, proline dehydrogenase/proline oxidase; 3, pyrroline-5-carboxylate synthase; 4, spontaneous; 5, glutamate dehydrogenase; 6, glutaminase; 7, ornithine aminotransferase, 8, ornithine transcarbamylase; 9, arginase, 10, ornithine decarboxylase, 11, nitric oxide synthase; 12, pyrroline-5-carboxylate dehydrogenase. α-KG, α-ketoglutarate; ARG, arginine; CIT, citrulline; CP, carbamoyl phosphate; GLN, glutamine; GLU, glutamate; GSA, glutamic-γ-semialdehyde; NO, nitric oxide; ORN, ornithine; P5C, Δ1-pyrroline-5-carboxylate; PRO, proline; PUT, putrescine; enzymes; TCA, tricarboxylic acid.
